MNXR205946: reaction in the MetaNetX namespace

Reaction: PMF (MNXM01) [side 1] + Leucyl-Prolyl-Arginine (MNXM1560659) [side 1] = PMF (MNXM01) [side 2] + Leucyl-Prolyl-Arginine (MNXM1560659) [side 2]
Mass and charge balanced. Transport between compartments.
Compounds:
- PMF (MNXM01; mnx:PMF), H, charge 1, SMILES [H+]
- Leucyl-Prolyl-Arginine (MNXM1560659; vmhM:leuproarg), C17H33N6O4, charge 1, SMILES [H]/N=C(/N)NCCCC(N=C(O)C1CCCN1C(=O)C([NH3+])CC(C)C)C(=O)O

The same reaction in each source database:
- VMH LEUPROARGt: h [extracellular] + Leucyl-Prolyl-Arginine [extracellular] => h [cytosol] + Leucyl-Prolyl-Arginine [cytosol]
